Membrane Lipid Metabolism (phospholipid biosynthesis) in an organism that the file does not name
Subsystem of OptFlux repository model iAK692, a genome-scale metabolic model of an organism that the file does not name. It holds 7 reactions and 10 genes.

1. SP0397, EC 1.1.1.94
   dihydroxy-acetone-phosphate + NADPH + H+ <=> sn-glycerol-3-phosphate + NADP+  (cytosol)
   Genes: SPLC1_S540730 or SPLC1_S540720

2. SP0674, EC 2.3.1.15
   Octadecanoyl-ACP (n-C18:0ACP) + sn-glycerol-3-phosphate => 2-lysophosphatidate + acyl-carrier-protein  (cytosol)
   Genes: SPLC1_S130230

3. SP0675, EC 2.3.1.51
   2-lysophosphatidate + Palmitoyl-ACP (n-C16:0ACP) => phosphatidic-acid + acyl-carrier-protein  (cytosol)
   Genes: SPLC1_S270730 or SPLC1_S130230

4. SP0676, EC 2.7.7.41
   CTP + phosphatidic-acid => CDP-diacylglycerol + diphosphate  (cytosol)
   Genes: SPLC1_S271260 or SPLC1_S201410

5. SP0677, EC 2.7.8.5
   CDP-diacylglycerol + sn-glycerol-3-phosphate => L-1-phosphatidylglycerol-phosphate + CMP  (cytosol)
   Genes: SPLC1_S202630

6. SP0678, EC 3.1.3.27
   L-1-phosphatidylglycerol-phosphate + H2O => phosphatidylglycerol(C18:0,16:0) + phosphate  (cytosol)
   Genes: SPLC1_S543100

7. SP0679, EC 2.7.8.-
   2 phosphatidylglycerol(C18:0,16:0) => cardiolipin + glycerol  (cytosol)
   Genes: SPLC1_S240160 or SPLC1_S590310

Genes: SPLC1_S540730, SPLC1_S540720, SPLC1_S130230, SPLC1_S270730, SPLC1_S271260, SPLC1_S201410, SPLC1_S202630, SPLC1_S543100, SPLC1_S240160, SPLC1_S590310